Pathway figure: circRNAs and the Warburg effect associated signaling pathways
Paper: CircRNAs in cancer metabolism: a review. Tao Yu, et al. J Hematol Oncol. 2019;12:90. PMC6727394, F2
Automatic matches of the figure's words to Homo sapiens gene names (unchecked): VEGFA, IGF1R, APC, STAT3, GC, CTNNB1, BCL2, MTOR
Automatic matches of the figure's words to Mus musculus gene names (unchecked): Vegfa, Os, Apc, ras, Stat3, Gc, Ctnnb1, Bcl2, Mtor

Caption: circRNAs and the Warburg effect associated signaling pathways. This figure indicates the effects of circRNAs on the Warburg effect-associated signaling pathways. The PI3K/Akt pathway promotes GLUT1, HK2, and PFK2. The alteration of RAS pathway upregulates GLUT1 and glycolytic enzymes. The STAT3 pathway gives rise to HK2. And the Wnt/β-catenin pathway upregulates the transcription of MCT1 and PDK1. In these four pathways, most circRNAs work as ceRNAs to affect the Warburg effect. The circRNAs in the dark blue rounded rectangle are considered to function in cancer cells, while the circRNAs in the light blue rounded rectangle are just proved to function in normal cells. miRNAs are in the green rectangle; the components of the PI3K/Akt pathway are in the pink circle; the components of the RAS pathway are in the orange circle; the components of the STAT3 pathway are in the green circle; the components of the Wnt/β-catenin pathway are in the yellow circle. The positive relationships are shown by arrows, and the negative relationships are shown by short dashes. BLC, bladder cancer; CRC, colorectal cancer; GC, gastric cancer; OS, osteosarcoma; OSCC, oral squamous cell carcinoma ; PTC, papillary thyroid cancer
